Relations of Homo sapiens SP3 in Comparative Toxicogenomics Database, through Pathway Commons
This database curates links between chemicals and genes. Its gene-to-gene pairs are inferred by rule, often only because both genes are linked to the same chemical, so the cited papers may not show a direct effect.

SP3 controls expression of CDKN1A [PMID 11126357].
SP3 has its expression controlled by FGF2 [PMID 37664457]; NOG [PMID 27188386]; TP53 [PMID 15016801].
SP3 has its state changed by CES1 [PMID 17986852, 18033804, 18499340]; HDAC4 [PMID 25068794]; OGA; PGR [PMID 16807381, 21795739]; SLC3A1 [PMID 18845132, 25321483].
SP3 is affected by (+)-catechin [PMID 24763279]; 2-methylcholine [PMID 21179406]; 4,4'-sulfonyldiphenol [PMID 31601247]; 5-aza-2'-deoxycytidine [PMID 17986852, 18033804]; 5-fluorouracil; Arsenic Trioxide [PMID 20435036]; CGP 52608 [PMID 28238834]; Copper [PMID 22172574]; FR900359 [PMID 37730182]; Gold [PMID 25523186]; L-ascorbic acid [PMID 21919647]; MC1568 [PMID 25068794]; N-benzyloxycarbonyl-L-leucyl-L-leucyl-L-leucinal [PMID 25068794]; Resveratrol [PMID 23530649]; S-butyl-DL-homocysteine (S,R)-sulfoximine [PMID 11261509]; S-nitrosoglutathione [PMID 14766015]; aflatoxin B1 [PMID 27153756]; aristolochic acid A [PMID 33212167]; benzene [PMID 21382456]; benzo[a]pyrene [PMID 27901495]; benzo[a]pyrene diol epoxide I [PMID 19150397]; bis(2-ethylhexyl) phthalate [PMID 25068794]; bisphenol A [PMID 31601247]; cadmium atom [PMID 35301059]; caffeine [PMID 35688186].
SP3 is affected by camptothecin [PMID 11261509]; carbamazepine [PMID 25979313]; copper(II) sulfate [PMID 22172574]; cordycepin [PMID 19051361]; coumarin [PMID 35688186]; curcumin [PMID 18593936]; daunorubicin [PMID 19698806]; dicrotophos [PMID 28302478]; dorsomorphin [PMID 27188386]; doxorubicin [PMID 29803840]; enzyme inhibitor [PMID 23301498]; fulvestrant [PMID 20211987, 31601247]; glutathione [PMID 20435036]; homocysteic acid [PMID 11261509]; hydrogen peroxide [PMID 20435036]; lead(0) [PMID 22272629]; leflunomide [PMID 28988120]; metformin [PMID 26317792]; methylmercury chloride [PMID 28001369]; nickel sulfate [PMID 18651567]; perfluorooctane-1-sulfonic acid [PMID 27153767]; phenytoin [PMID 14741686]; promegestone [PMID 16807381]; quercetin [PMID 23530649, 24173369]; quercetin 3-O-beta-D-galactopyranoside [PMID 24173369].
SP3 is affected by selenomethylselenocysteine [PMID 25321483]; sodium arsenite [PMID 12016162]; tamoxifen [PMID 20211987]; tetrathiomolybdate(2-) [PMID 22172574]; trichostatin A [PMID 17986852, 24935251, 26272509, 27188386]; valproic acid [PMID 23179753, 25192806, 25979313, 27188386, 28853863, 29154799 and 1 more].
SP3 is in a complex with BMF; CIDEA; CLDN3; ESRRA; HSD17B2; NGB; PTGS2; RORA.